MNXR202939: geranylgeranyl-diphosphate diphosphate-lyase (cyclizing, bonnadiene-formimg)

Reaction: diphosphate (MNXM11) + bonnadiene (MNXM1401351) = (2E,6E,10E)-geranylgeranyl diphosphate (MNXM728266)
Mass and charge balanced.
Compounds:
- diphosphate (MNXM11; chebi:33019), HO7P2, charge -3, SMILES [H]OP(=O)([O-])OP(=O)([O-])[O-]
- bonnadiene (MNXM1401351; chebi:219774), C20H32, charge 0, SMILES CC1=C[C@H]2[C@@H](C(C)C)CCC(C)=C3CC[C@@H](C)[C@@]32CC1
- (2E,6E,10E)-geranylgeranyl diphosphate (MNXM728266; chebi:58756), C20H33O7P2, charge -3, SMILES CC(C)=CCC/C(C)=C/CC/C(C)=C/CC/C(C)=C/COP(=O)([O-])OP(=O)([O-])[O-]
EC numbers: 4.2.3.223 (bonnadiene synthase)

The same reaction in each source database:
- KEGG R13295 (geranylgeranyl-diphosphate diphosphate-lyase (cyclizing, bonnadiene-formimg)): Geranylgeranyl diphosphate <=> Bonnadiene + Diphosphate
- Rhea 78979: (2E,6E,10E)-geranylgeranyl diphosphate = bonnadiene + diphosphate
